Complex: AMPA receptor complex (anti-GluA1-a)
Organism: Rattus norvegicus
Source: CORUM 5.0

Subunits:
Cacng2
Cacng3
Cacng4
Cacng7
Cacng8
Cnih2
Cnih3
Cpt1c
Dlg4
Frrs1l
Gria1
Gria2
Gria3
Gria4
Gsg1l
Nrn1
Olfm1
Olfm2
Olfm3
Prrt1
Prrt2
Shisa9
Vwc2
Vwc2l